Crotoxin complex, aCA1/2/4-bCA1-CBb variant
Organism: Crotalus durissus terrificus
Complex Portal accession: CPX-2467
Assembly: Heterotetramer

Class I, beta-neurotoxin, composed of an acidic, non-toxic and non-enzymatic subunit (CA), and a basic, weakly toxic, phospholipase A2 protein (CB). The neurotoxin causes paralysis by both pre- and postsynaptic blocking of acetylcholine signalling. The CA subunit increases the lethal potency of the uncomplexed CB subunit by enabling the toxin to reach the specific protein crotoxin receptor at the neuromuscular junction.

Properties: Class I complex variants, composed of CBb, CBc, CBd with any of the CA isoforms, contain very stable complexes (half-life 10-20 min, Kd = 4.5 nM) of high toxicity and low PLA2 activity. The noncovalent complex is stabilized by numerous hydrophobic contacts, seven intermolecular polar contacts and a chloride binding site. Both the alpha- and beta-chain of CA2 contribute to the buried surface interface with the CB subunit.

Gene Ontology: phospholipase A2 activity (GO:0004623); extracellular region (GO:0005576); toxin activity (GO:0090729)

Components:
calcium(2+) (CHEBI:29108), 1 copy
Phospholipase A2 homolog crotoxin acid subunit CA, UniProt P08878-PRO_0000022854, 1 copy
Phospholipase A2 homolog crotoxin acid subunit CA, UniProt P08878-PRO_0000022858, 1 copy
Phospholipase A2 homolog crotoxin acid subunit CA, UniProt P08878-PRO_0000420454, 1 copy
Phospholipase A2 crotoxin basic subunit CBb, UniProt P0CG56, 1 copy

EC: 3.1.1.4
Rhea reactions: RHEA:15801
Evidence: biological system reconstruction evidence based on paralogy evidence used in manual assertion (ECO:0005546)
References: PMID 20109480, PMID 21787789, PMID 8513799